Organism: Mus musculus

Receptors in cell-cell communication lists:
- Ghr (Growth hormone receptor): listed by Yuzwa 2016

Ligand: GH2